Candidate Homo sapiens genes, from OCR of the figure and alias matching: SHH, PTCH1, SMO, NOTCH1, NOTCH3, HES1, CDH1, IL1B, GLI2, GLIS2, CD44, CD24, CTNNB1, FOXM1, NANOG, ZEB1, BAX, CCND1

Caption: Natural compounds act on breast cancer (BC) through the Hedgehog (Hh) signaling pathway. (A) Natural compounds primarily inhibit the activation of key components in the Hh signaling pathway, thereby down-regulating the expression of epithelial-mesenchymal transition (EMT)-related proteins and suppressing the activation of the neurogenic locus notch homolog protein (Notch)/nuclear factor-kappa B (NF-κB) pathway. This mechanism ultimately leads to the inhibition of the EMT process. (B) Natural compounds inhibit angiogenesis by directly inhibiting the expression of vascular endothelial growth factor (VEGF) or inhibiting the activation of the Hh signaling pathway by promoting ubiquitination-dependent degradation of smoothened (SMO). (C) Natural compounds overcome multidrug resistance in human BC cells by inhibiting Sonic Hedgehog (SHH) signaling and its downstream multidrug resistance protein 1 (MDR-1)/P-gp expression. (D) Natural compounds can inhibit BC stemness by suppressing the Hh/protein kinase B (AKT)/glycogen synthase kinase 3 beta (GSK-3β) signaling pathway, promoting the phosphorylation of β-catenin, which in turn reduces the expression of CD44+ and CD24−. Phosphorylated β-catenin can decrease the downstream targets c-Myc and cyclin D1, thereby lowering the stemness of breast cancer stem cells (BCSCs). Alternatively, these compounds can inhibit key components of the Hh signaling pathway, leading to a reduction in cancer stem cell markers such as aldehyde dehydrogenase (ALDH), octamer-binding transcription factor 4 (OCT4), nanog homeobox (NANOG), and sex determining region Y-box 2 (SOX2), which also contributes to the decrease in BC stemness. (E) Natural compounds can inhibit the proliferation of BC cells by either suppressing the cell cycle-dependent kinase inhibitor wild-type p53-activated fragment 1 (p21Waf)/CDK-interacting protein 1 (Cip10 or inhibiting the anti-apoptotic protein B-cell lymphoma (Bcl-2), while promoting the expression of the pro-apoptotic protein Bcl-2-associated X protein (Bax). Additionally, they can suppress the invasion of BC cells by downregulating matrix metalloproteinases matrix metalloproteinase-2 (MMP-2) and matrix metalloproteinase-9 (MMP-9). Furthermore, these compounds can enhance the activity of cysteine-aspartic acid protease 3 (caspase-3) and caspase-8, thereby inhibiting the migration of BC cells. PTCH1: patched 1; GLI1/2: GLI family zinc finger 1/2; JAGGED: jagged canonical Notch ligand; HES1: Hes family bHLH transcription factor 1; pIKKβ: phosphorylated IκB kinase β; IKKβ: iinhibitor of nuclear factor kappa-B kinase subunit beta; IκB: inhibitor of nuclear factor kappa-B; pIκB: phosphorylated IκB; IL-1β: interleukin-1 beta; IL-6: interleukin-6; TNF-α: tumor necrosis factor-alpha; VEGFR: vascular endothelial growth factor receptor; MDR-1: multidrug resistance protein 1; P-gp: P-glycoprotein; CD44: cluster of differentiation 44; CD24: cluster of differentiation 24; ALDH: aldehyde dehydrogenase; FOXM1: forkhead box protein M1; Snail: zinc finger protein SNAI1; Slug: zinc finger protein SNAI2; Zeb1: zinc finger E-box-binding homeobox 1; OCT4: octamer-binding transcription factor 4; NANOG: nanog homeobox; SOX2: sex determining region Y-box 2; Bcl-xL: B-cell lymphoma-extra large
Paper: Probing the biological efficacy and mechanistic pathways of natural compounds in breast cancer therapy via the Hedgehog signaling pathway. Yining Cheng, et al. J Pharm Anal. 2025 Apr;15(4). PMC12023894, F3
Pathway figure: Natural compounds act on breast cancer (BC) through the Hedgehog (Hh) signaling pathway
